Caption: (a) Reaction scheme of PKS modules processing their native full-length synthetic substrates 1, 2, 3 to the corresponding macrolactones. Substrate 2 is generated by in situ photolysis of the 2-nitrobenzyloxymethyl ether (NBOM) protected native hexaketide. (b) Domain architecture of the PKS modules used in this study and the native macrolactone products from each respective biosynthetic pathway. (c) Table of percent conversion for reactions with substrates 1–3. The product yield for each PKS module processing its native substrate is underlined. Conversion to each macrolactone was monitored by HPLC with data represented as the mean ± standard deviation where n = 3. ND = not detected.
Paper: Probing Selectivity and Creating Structural Diversity Through Hybrid Polyketide Synthases. Aaron A. Koch, et al. Angew Chem Int Ed Engl. ;59(32):13575-13580. PMC7395861, F1
Pathway figure: Probing Selectivity and Creating Structural Diversity Through Hybrid Polyketide Synthases
